Reaction: 2 NADH + didemethylasterriquinone D + H(+) = hydrodidemethylasterriquinone D + 2 NAD(+)
Mass and charge balanced.
Compounds:
- NADH (MNXM10; chebi:57945), C21H27N7O14P2, charge -2, SMILES NC(=O)C1=CN([C@@H]2O[C@H](COP(=O)([O-])OP(=O)([O-])OC[C@H]3O[C@@H](N4C=NC5=C4N=CN=C5N)[C@H](O)[C@@H]3O)[C@@H](O)[C@H]2O)C=CC1
- didemethylasterriquinone D (MNXM1100722; chebi:192553), C22H13N2O4, charge -1, SMILES O=C1C(O)=C(C2=CNC3=CC=CC=C32)C(=O)C([O-])=C1C1=CNC2=CC=CC=C21
- H(+) (MNXM1; mnx:PROTON), H, charge 1, SMILES [H+]
- hydrodidemethylasterriquinone D (MNXM1363712; metacycM:CPD-16848), C22H16N2O4, charge -2, SMILES [O-]C1=C(C2=CNC3=CC=CC=C32)C(O)C([O-])=C(C2=CNC3=CC=CC=C32)C1O
- NAD(+) (MNXM8; chebi:57540), C21H26N7O14P2, charge -1, SMILES NC(=O)C1=CC=C[N+]([C@@H]2O[C@H](COP(=O)([O-])OP(=O)([O-])OC[C@H]3O[C@@H](N4C=NC5=C4N=CN=C5N)[C@H](O)[C@@H]3O)[C@@H](O)[C@H]2O)=C1

The same reaction in each source database:
- MetaCyc: didemethylasterriquinone D + 2 NADH => hydrodidemethylasterriquinone D + 2 NAD+

Names: didemethylasteriquinone D reductase
EC numbers: 1.1.1
Source identifiers: MetaCyc RXN-15611
MetaNetX MNXR197489
